Organism: Pediococcus acidilactici

Sub-pathway: (S)-lactate from pyruvate
Step 1 of 1: L-lactate dehydrogenase, gene ldh, UniProt Q59645, EC 1.1.1.27
  (S)-lactate + NAD(+) = pyruvate + NADH + H(+) [RHEA:23444] PMID:7887607
  Location: Cytoplasm
  Function: Catalyzes the conversion of lactate to pyruvate.
  Evidence for the pathway: by sequence model

Pathway: pyruvate fermentation to lactate (fermentation) in Pediococcus acidilactici.
